MNXR132309: bacillolysin

Reaction: L-Leucyl-L-alanine + Benzyloxycarbonyl-Val = Benzyloxycarbonyl-Val-Leu-Ala + H2O
Not balanced or not checked.
Compounds:
- L-Leucyl-L-alanine (MNXM1371085; sabiorkM:24771), C9H18N2O3, charge 0, SMILES CC(C)CC(N)C(O)=NC(C)C(=O)O
- Benzyloxycarbonyl-Val (MNXM167243; sabiorkM:29329), C13H17NO4, charge 0, SMILES CC(C)[C@H](N=C(O)OCC1=CC=CC=C1)C(=O)O
- Benzyloxycarbonyl-Val-Leu-Ala (MNXM167248; sabiorkM:29330)
- H2O (WATER; mnx:WATER), H2O, charge 0, SMILES [H]O[H]
EC numbers: 3.4.24.28 (bacillolysin)

The same reaction in each source database:
- SABIO-RK 13758: H2O + Benzyloxycarbonyl-Val-Leu-Ala = Leu-Ala + Benzyloxycarbonyl-Val
